# Sparganium tuber
KEGG drug D09137

[Properties]
- Source: Sparganium stoloniferum, Sparganium simplex, Sparganium stenophyllum, Sparganium

[Efficacy]
- Stomachic

[Classification]
- Risk category of Japanese OTC drugs > Third-class OTC drugs > Crude drugs > Sparganium rhizome
- Crude drugs > Monocot plants > Sparganiaceae (bur-reed family)

[Comment]
- Sparganiaceae (bur-reed family) Sparganium stoloniferum, Sparganium simplex, Sparganium stenophyllum tuber removed cortex (dried)

[Cross-references]
- PubChem: 96025817
